# CATARACT, ANTERIOR POLAR
Organism: Homo sapiens
Source: DisGeNet, disease

Members (4):
1. CRYAA, CRYBA2, CRYBB3, CRYGB